Paraquat (part 6 of 8)
Rattus norvegicus, Comparative Toxicogenomics Database, MeSH D010269

- MIR136 promotes the reaction [[Paraquat results in increased detection of oxidative stress] which results in increased abundance of Reactive Oxygen Species], in PC12 Cells (PMID 35236239)
- Paraquat promotes the reaction [[Zinc results in increased detection of oxidative stress] which results in decreased abundance of Glutathione], in Neostriatum (PMID 32060784)
- Paraquat promotes the reaction [[Zinc results in increased detection of oxidative stress] which results in increased abundance of Lipid Peroxides], in Neostriatum (PMID 32060784)
- Paraquat promotes the reaction [[Zinc results in increased detection of oxidative stress] which results in increased protein oxidation], in Neostriatum (PMID 32060784)
- Paraquat results in increased detection of oxidative stress, in PC12 Cells (PMID 35236239)
- Paraquat results in increased detection of oxidative stress, in Neostriatum (PMID 32060784)
- [Paraquat results in increased detection of oxidative stress] which results in decreased abundance of Glutathione, in Neostriatum (PMID 32060784)
- [Paraquat results in increased detection of oxidative stress] which results in increased abundance of Lipid Peroxides, in Neostriatum (PMID 32060784)
- [Paraquat results in increased detection of oxidative stress] which results in increased abundance of Malondialdehyde, in PC12 Cells (PMID 35236239)
- [Paraquat results in increased detection of oxidative stress] which results in increased abundance of Reactive Oxygen Species, in PC12 Cells (PMID 35236239)
- [Paraquat results in increased detection of oxidative stress] which results in increased protein oxidation, in Neostriatum (PMID 32060784)
- Resveratrol inhibits the reaction [MIR136 promotes the reaction [[Paraquat results in increased detection of oxidative stress] which results in increased abundance of Malondialdehyde]], in PC12 Cells (PMID 35236239)
- Resveratrol inhibits the reaction [MIR136 promotes the reaction [[Paraquat results in increased detection of oxidative stress] which results in increased abundance of Reactive Oxygen Species]], in PC12 Cells (PMID 35236239)
- Resveratrol inhibits the reaction [[Paraquat results in increased detection of oxidative stress] which results in increased abundance of Malondialdehyde], in PC12 Cells (PMID 35236239)
- Resveratrol inhibits the reaction [[Paraquat results in increased detection of oxidative stress] which results in increased abundance of Reactive Oxygen Species], in PC12 Cells (PMID 35236239)
- Zinc promotes the reaction [[Paraquat results in increased detection of oxidative stress] which results in decreased abundance of Glutathione], in Neostriatum (PMID 32060784)
- Zinc promotes the reaction [[Paraquat results in increased detection of oxidative stress] which results in increased abundance of Lipid Peroxides], in Neostriatum (PMID 32060784)
- Zinc promotes the reaction [[Paraquat results in increased detection of oxidative stress] which results in increased protein oxidation], in Neostriatum (PMID 32060784)
- Paraquat results in increased DNA modification, in Lung (PMID 30967525)
- [Paraquat results in increased DNA modification] which results in increased abundance of 8-Hydroxy-2'-Deoxyguanosine, in Lung (PMID 30967525)
- Paraquat results in increased dopamine biosynthetic process, in PC12 Cells (PMID 24743698)
- Paraquat affects dopamine metabolic process, in Corpus Striatum (PMID 32060784)
- [Paraquat affects dopamine metabolic process] which results in decreased abundance of Dopamine, in Corpus Striatum (PMID 32060784)
- Paraquat promotes the reaction [[Zinc affects dopamine metabolic process] which results in decreased abundance of Dopamine], in Corpus Striatum (PMID 32060784)
- Zinc promotes the reaction [[Paraquat affects dopamine metabolic process] which results in decreased abundance of Dopamine], in Corpus Striatum (PMID 32060784)
- [Paraquat co-treated with Maneb] affects eating behavior (PMID 33368748)
- [Paraquat co-treated with Maneb] results in decreased endoplasmic reticulum organization, in Hippocampus, Neurons, Endoplasmic Reticulum (PMID 33368748)
- Taurine inhibits the reaction [[Paraquat co-treated with Maneb] results in decreased endoplasmic reticulum organization], in Hippocampus, Neurons, Endoplasmic Reticulum (PMID 33368748)
- Paraquat results in increased epicardial cell to mesenchymal cell transition, in Lung, Cell Line (PMID 30317802)
- Paraquat results in increased epithelial to mesenchymal transition, in Pulmonary Alveoli, Epithelial Cells, Cell Line (PMID 25873302)
- Paraquat affects glucose import, in Hippocampus (PMID 34048864)
- [Paraquat affects glucose import] which results in decreased import of Deoxyglucose, in Hippocampus (PMID 34048864)
- Paraquat results in increased glutamate biosynthetic process, in Hippocampus, Neurons, Cells, Cultured (PMID 28916328)
- Acetylcysteine inhibits the reaction [Paraquat promotes the reaction [Zinc Sulfate results in decreased glutathione biosynthetic process]], in Neutrophils (PMID 25724285)
- Acetylcysteine inhibits the reaction [Paraquat results in decreased glutathione biosynthetic process], in Neutrophils (PMID 25724285)
- Acetylcysteine inhibits the reaction [Zinc Sulfate promotes the reaction [Paraquat results in decreased glutathione biosynthetic process]], in Neutrophils (PMID 25724285)
- Acetylcysteine promotes the reaction [EUK-134 inhibits the reaction [Paraquat promotes the reaction [Zinc Sulfate results in decreased glutathione biosynthetic process]]], in Neutrophils (PMID 25724285)
- Acetylcysteine promotes the reaction [EUK-134 inhibits the reaction [Paraquat results in decreased glutathione biosynthetic process]], in Neutrophils (PMID 25724285)
- Acetylcysteine promotes the reaction [EUK-134 inhibits the reaction [Zinc Sulfate promotes the reaction [Paraquat results in decreased glutathione biosynthetic process]]], in Neutrophils (PMID 25724285)
- EUK-134 inhibits the reaction [Paraquat promotes the reaction [Zinc Sulfate results in decreased glutathione biosynthetic process]], in Neutrophils (PMID 25724285)
- EUK-134 inhibits the reaction [Paraquat results in decreased glutathione biosynthetic process], in Neutrophils (PMID 25724285)
- EUK-134 inhibits the reaction [Zinc Sulfate promotes the reaction [Paraquat results in decreased glutathione biosynthetic process]], in Neutrophils (PMID 25724285)
- EUK-134 promotes the reaction [Acetylcysteine inhibits the reaction [Paraquat promotes the reaction [Zinc Sulfate results in decreased glutathione biosynthetic process]]], in Neutrophils (PMID 25724285)
- EUK-134 promotes the reaction [Acetylcysteine inhibits the reaction [Paraquat results in decreased glutathione biosynthetic process]], in Neutrophils (PMID 25724285)
- EUK-134 promotes the reaction [Acetylcysteine inhibits the reaction [Zinc Sulfate promotes the reaction [Paraquat results in decreased glutathione biosynthetic process]]], in Neutrophils (PMID 25724285)
- [Mifepristone co-treated with Paraquat] results in decreased glutathione biosynthetic process, in Lung (PMID 24812154)
- NFE2L2 protein inhibits the reaction [[Mifepristone co-treated with Paraquat] results in decreased glutathione biosynthetic process], in Lung (PMID 24812154)
- Paraquat promotes the reaction [Zinc Sulfate results in decreased glutathione biosynthetic process], in Neutrophils (PMID 25724285)
- Paraquat results in decreased glutathione biosynthetic process, in Neutrophils (PMID 25724285)
- Paraquat results in decreased glutathione biosynthetic process, in Lung (PMID 20600150, 24812154, 27993944)
- Quercetin inhibits the reaction [Paraquat results in decreased glutathione biosynthetic process], in Lung (PMID 20600150)
- Zinc Sulfate promotes the reaction [Paraquat results in decreased glutathione biosynthetic process], in Neutrophils (PMID 25724285)
- Anthocyanins inhibits the reaction [Paraquat results in increased glutathione metabolic process], in Alveolar Epithelial Cells, Cell Line (PMID 30403199)
- Anthocyanins inhibits the reaction [[Paraquat results in increased glutathione metabolic process] which results in decreased abundance of Glutathione], in Alveolar Epithelial Cells, Cell Line (PMID 30403199)
- aspirin eugenol ester inhibits the reaction [[Paraquat affects glutathione metabolic process] which results in decreased abundance of Glutathione], in Lung (PMID 33592258)
- Buthionine Sulfoximine inhibits the reaction [Paraquat affects glutathione metabolic process], in PC12 Cells (PMID 26598004)
- Buthionine Sulfoximine inhibits the reaction [[Paraquat affects glutathione metabolic process] which results in increased abundance of Glutathione], in PC12 Cells (PMID 26598004)
- [Genistein affects the susceptibility to Paraquat] which results in increased glutathione metabolic process, in Liver (PMID 34214573)
- [[Genistein affects the susceptibility to Paraquat] which results in increased glutathione metabolic process] which results in increased abundance of Glutathione, in Liver (PMID 34214573)
- naringenin inhibits the reaction [[Paraquat affects glutathione metabolic process] which results in decreased abundance of Glutathione], in Corpus Striatum (PMID 34655599)
- Paraquat affects glutathione metabolic process, in Lung (PMID 33592258)
- Paraquat affects glutathione metabolic process, in PC12 Cells (PMID 26598004)
- Paraquat affects glutathione metabolic process, in Nervous System, Cells, Cultured (PMID 28467894)
- Paraquat affects glutathione metabolic process, in Liver (PMID 32064027)
- Paraquat affects glutathione metabolic process, in Hippocampus (PMID 34048864)
- Paraquat affects glutathione metabolic process, in Corpus Striatum (PMID 34655599)
- [Paraquat affects glutathione metabolic process] which affects the abundance of Glutathione, in Nervous System, Cells, Cultured (PMID 28467894)
- [Paraquat affects glutathione metabolic process] which affects the abundance of Glutathione, in Liver (PMID 32064027)
- [Paraquat affects glutathione metabolic process] which results in decreased abundance of Glutathione, in Lung (PMID 33592258)
- [Paraquat affects glutathione metabolic process] which results in decreased abundance of Glutathione, in Corpus Striatum (PMID 34655599)
- [Paraquat affects glutathione metabolic process] which results in increased abundance of Glutathione, in PC12 Cells (PMID 26598004)
- [Paraquat affects glutathione metabolic process] which results in increased abundance of Glutathione, in Hippocampus (PMID 34048864)
- Paraquat results in increased glutathione metabolic process, in Alveolar Epithelial Cells, Cell Line (PMID 30403199)
- [Paraquat results in increased glutathione metabolic process] which results in decreased abundance of Glutathione, in Alveolar Epithelial Cells, Cell Line (PMID 30403199)
- [sodium bisulfide results in increased abundance of Hydrogen Sulfide] inhibits the reaction [[Paraquat affects glutathione metabolic process] which affects the abundance of Glutathione], in Liver (PMID 32064027)
- [Acetylcysteine co-treated with EUK-134] inhibits the reaction [Paraquat promotes the reaction [Zinc Sulfate results in increased glutathione peroxidase activity]], in Neutrophils (PMID 25724285)
- [Acetylcysteine co-treated with EUK-134] inhibits the reaction [Zinc Sulfate promotes the reaction [Paraquat results in increased glutathione peroxidase activity]], in Neutrophils (PMID 25724285)
- Acetylcysteine inhibits the reaction [Paraquat promotes the reaction [Zinc Sulfate results in increased glutathione peroxidase activity]], in Neutrophils (PMID 25724285)
- Acetylcysteine inhibits the reaction [Paraquat results in increased glutathione peroxidase activity], in Neutrophils (PMID 25724285)
- Acetylcysteine inhibits the reaction [Zinc Sulfate promotes the reaction [Paraquat results in increased glutathione peroxidase activity]], in Neutrophils (PMID 25724285)
- aspirin eugenol ester inhibits the reaction [Paraquat results in decreased glutathione peroxidase activity], in Lung (PMID 33592258)
- [EUK-134 co-treated with Acetylcysteine] inhibits the reaction [Paraquat results in increased glutathione peroxidase activity], in Neutrophils (PMID 25724285)
- EUK-134 inhibits the reaction [Paraquat promotes the reaction [Zinc Sulfate results in increased glutathione peroxidase activity]], in Neutrophils (PMID 25724285)
- EUK-134 inhibits the reaction [Paraquat results in increased glutathione peroxidase activity], in Neutrophils (PMID 25724285)
- EUK-134 inhibits the reaction [Zinc Sulfate promotes the reaction [Paraquat results in increased glutathione peroxidase activity]], in Neutrophils (PMID 25724285)
- [Mifepristone co-treated with Paraquat] results in decreased glutathione peroxidase activity, in Lung (PMID 24812154)
- NFE2L2 protein inhibits the reaction [[Mifepristone co-treated with Paraquat] results in decreased glutathione peroxidase activity], in Lung (PMID 24812154)
- Paraquat promotes the reaction [Zinc Sulfate results in increased glutathione peroxidase activity], in Neutrophils (PMID 25724285)
- Paraquat results in decreased glutathione peroxidase activity, in Lung (PMID 24812154, 33592258)
- Paraquat results in decreased glutathione peroxidase activity, in Testis (PMID 39179512)
- Paraquat results in increased glutathione peroxidase activity, in Neutrophils (PMID 25724285)
- Zinc Sulfate promotes the reaction [Paraquat results in increased glutathione peroxidase activity], in Neutrophils (PMID 25724285)
- Paraquat results in decreased glutathione transferase activity, in Hippocampus (PMID 34048864)
- [Paraquat co-treated with Maneb] results in decreased Golgi organization, in Hippocampus, Neurons, Golgi Apparatus (PMID 33368748)
- Taurine inhibits the reaction [[Paraquat co-treated with Maneb] results in decreased Golgi organization], in Hippocampus, Neurons, Golgi Apparatus (PMID 33368748)
- Paraquat results in decreased homotypic cell-cell adhesion, in Lung, Cell Line (PMID 30317802)
- Acetylcysteine inhibits the reaction [[Paraquat results in increased hydrogen peroxide biosynthetic process] which results in increased abundance of Hydrogen Peroxide], in Hippocampus, Neurons, Cells, Cultured (PMID 31715309)
- Auranofin promotes the reaction [Paraquat results in increased hydrogen peroxide biosynthetic process], in Mesencephalon, Cells, Cultured (PMID 23226354)
- Auranofin promotes the reaction [Paraquat results in increased hydrogen peroxide biosynthetic process], in Dopaminergic Neurons, Cell Line (PMID 23226354)
- Estradiol inhibits the reaction [[Paraquat results in increased hydrogen peroxide biosynthetic process] which results in increased abundance of Hydrogen Peroxide], in Hippocampus, Neurons, Cells, Cultured (PMID 31715309)
- Paraquat promotes the reaction [Auranofin results in increased hydrogen peroxide biosynthetic process], in Mesencephalon, Cells, Cultured (PMID 23226354)
- Paraquat promotes the reaction [Auranofin results in increased hydrogen peroxide biosynthetic process], in Dopaminergic Neurons, Cell Line (PMID 23226354)
- Paraquat results in increased hydrogen peroxide biosynthetic process, in Mesencephalon, Cells, Cultured (PMID 23226354)
- Paraquat results in increased hydrogen peroxide biosynthetic process, in Dopaminergic Neurons, Cell Line (PMID 23226354)
- Paraquat results in increased hydrogen peroxide biosynthetic process, in Hippocampus, Neurons, Cells, Cultured (PMID 31715309)
- [Paraquat results in increased hydrogen peroxide biosynthetic process] which results in increased abundance of Hydrogen Peroxide, in Hippocampus, Neurons, Cells, Cultured (PMID 31715309)
- TXNRD2 mutant form promotes the reaction [Paraquat results in increased hydrogen peroxide biosynthetic process], in Dopaminergic Neurons, Cell Line (PMID 23226354)
- [TXNRD2 mutant form results in increased susceptibility to Paraquat] which results in increased hydrogen peroxide biosynthetic process, in Dopaminergic Neurons, Cell Line (PMID 23226354)
- Auranofin promotes the reaction [Paraquat results in increased hydrogen peroxide catabolic process], in Brain, Mitochondria (PMID 20558743)
- Paraquat results in increased hydrogen peroxide catabolic process, in Brain, Mitochondria (PMID 20558743)
- [BDNF protein co-treated with MF63 compound co-treated with Estradiol] inhibits the reaction [[Paraquat affects hydrogen peroxide metabolic process] which results in increased abundance of Hydrogen Peroxide], in Hippocampus, Neurons, Cells, Cultured (PMID 32738378)
- [BDNF protein co-treated with MF63 compound] promotes the reaction [Estradiol inhibits the reaction [[Paraquat affects hydrogen peroxide metabolic process] which results in increased abundance of Hydrogen Peroxide]], in Hippocampus, Neurons, Cells, Cultured (PMID 32738378)
- BDNF protein inhibits the reaction [[Paraquat affects hydrogen peroxide metabolic process] which results in increased abundance of Hydrogen Peroxide], in Hippocampus, Neurons, Cells, Cultured (PMID 32738378)
- Estradiol inhibits the reaction [[Paraquat affects hydrogen peroxide metabolic process] which results in increased abundance of Hydrogen Peroxide], in Hippocampus, Neurons, Cells, Cultured (PMID 32738378)
- MF63 compound inhibits the reaction [[Paraquat affects hydrogen peroxide metabolic process] which results in increased abundance of Hydrogen Peroxide], in Hippocampus, Neurons, Cells, Cultured (PMID 32738378)
- Paraquat affects hydrogen peroxide metabolic process, in Hippocampus, Neurons, Cells, Cultured (PMID 32738378)
- [Paraquat affects hydrogen peroxide metabolic process] which results in increased abundance of Hydrogen Peroxide, in Hippocampus, Neurons, Cells, Cultured (PMID 32738378)
- Aspirin inhibits the reaction [Paraquat results in increased inflammatory response], in Lung (PMID 31348582)
- embelin inhibits the reaction [Paraquat results in increased inflammatory response], in Lung (PMID 32020686)
- Paraquat results in increased inflammatory response, in Lung (PMID 31348582, 32020686)
- Paraquat results in decreased insulin processing, in Neurons (PMID 36394833)
- Paraquat results in increased lactate biosynthetic process, in Lung (PMID 27993944)
- MIR136 promotes the reaction [Paraquat results in increased lactate dehydrogenase activity], in PC12 Cells (PMID 35236239)
- Paraquat results in increased lactate dehydrogenase activity, in Hippocampus (PMID 34048864)
- Paraquat results in increased lactate dehydrogenase activity, in PC12 Cells (PMID 35236239)
- Paraquat results in increased lactate dehydrogenase activity, in Serum (PMID 24818613)
- Resveratrol inhibits the reaction [MIR136 promotes the reaction [Paraquat results in increased lactate dehydrogenase activity]], in PC12 Cells (PMID 35236239)
- Resveratrol inhibits the reaction [Paraquat results in increased lactate dehydrogenase activity], in PC12 Cells (PMID 35236239)
- Paraquat results in increased L-aspartate:2-oxoglutarate aminotransferase activity, in Hippocampus (PMID 34048864)
- 1,1-dimethylbutyl-1-deoxy-Delta(9)-THC inhibits the reaction [Paraquat results in increased leukocyte migration involved in inflammatory response], in Lung (PMID 24963491)
- fasudil inhibits the reaction [Paraquat results in increased leukocyte migration involved in inflammatory response], in Lung (PMID 30088170)
- Glyburide inhibits the reaction [Paraquat results in increased leukocyte migration involved in inflammatory response], in Lung (PMID 25338942)
- Paraquat results in increased leukocyte migration involved in inflammatory response, in Lung (PMID 24523768, 24818613, 24963491)
- Paraquat results in increased leukocyte migration involved in inflammatory response, in Pulmonary Alveoli (PMID 28921394)
- Paraquat results in increased leukocyte migration involved in inflammatory response, in Liver (PMID 32064027)
- pirfenidone inhibits the reaction [Paraquat results in increased leukocyte migration involved in inflammatory response], in Lung (PMID 28696894)
- pirfenidone inhibits the reaction [Paraquat results in increased leukocyte migration involved in inflammatory response], in Pulmonary Alveoli (PMID 28921394)
- pirfenidone promotes the reaction [Prednisolone inhibits the reaction [Paraquat results in increased leukocyte migration involved in inflammatory response]], in Pulmonary Alveoli (PMID 28921394)
- Prednisolone inhibits the reaction [Paraquat results in increased leukocyte migration involved in inflammatory response], in Pulmonary Alveoli (PMID 28921394)
- Prednisolone promotes the reaction [pirfenidone inhibits the reaction [Paraquat results in increased leukocyte migration involved in inflammatory response]], in Pulmonary Alveoli (PMID 28921394)
- procyanidin B2 inhibits the reaction [Paraquat results in increased leukocyte migration involved in inflammatory response], in Lung (PMID 30025709)
- [sodium bisulfide results in increased abundance of Hydrogen Sulfide] inhibits the reaction [Paraquat results in increased leukocyte migration involved in inflammatory response], in Liver (PMID 32064027)
- Thioctic Acid inhibits the reaction [Paraquat results in increased leukocyte migration involved in inflammatory response], in Lung (PMID 25215149)
- TRAM 34 inhibits the reaction [Paraquat results in increased leukocyte migration involved in inflammatory response], in Lung (PMID 30036685)
- [Paraquat results in decreased tissue regeneration] which results in decreased Leydig cell differentiation, in Testis, Adult Stem Cells (PMID 31128353)
- Paraquat affects L-glutamate import, in Hippocampus (PMID 34048864)
- [Paraquat affects L-glutamate import] which results in decreased import of Glutamic Acid, in Hippocampus (PMID 34048864)
- [Mifepristone co-treated with Paraquat] results in increased lipid biosynthetic process, in Lung (PMID 24812154)
- Acetylcysteine inhibits the reaction [Paraquat promotes the reaction [Zinc Sulfate results in increased lipid catabolic process]], in Neutrophils (PMID 25724285)
- Acetylcysteine inhibits the reaction [Paraquat results in increased lipid catabolic process], in Neutrophils (PMID 25724285)
- Acetylcysteine inhibits the reaction [Zinc Sulfate promotes the reaction [Paraquat results in increased lipid catabolic process]], in Neutrophils (PMID 25724285)
- Acetylcysteine promotes the reaction [EUK-134 inhibits the reaction [Paraquat promotes the reaction [Zinc Sulfate results in increased lipid catabolic process]]], in Neutrophils (PMID 25724285)
- Acetylcysteine promotes the reaction [EUK-134 inhibits the reaction [Paraquat results in increased lipid catabolic process]], in Neutrophils (PMID 25724285)
- Acetylcysteine promotes the reaction [EUK-134 inhibits the reaction [Zinc Sulfate promotes the reaction [Paraquat results in increased lipid catabolic process]]], in Neutrophils (PMID 25724285)
- [BDNF protein co-treated with MF63 compound co-treated with Estradiol] inhibits the reaction [[Paraquat affects lipid catabolic process] which results in increased abundance of Malondialdehyde], in Hippocampus, Neurons, Cells, Cultured (PMID 32738378)
- [BDNF protein co-treated with MF63 compound] promotes the reaction [Estradiol inhibits the reaction [[Paraquat affects lipid catabolic process] which results in increased abundance of Malondialdehyde]], in Hippocampus, Neurons, Cells, Cultured (PMID 32738378)
- BDNF protein inhibits the reaction [[Paraquat affects lipid catabolic process] which results in increased abundance of Malondialdehyde], in Hippocampus, Neurons, Cells, Cultured (PMID 32738378)
- embelin inhibits the reaction [[Paraquat affects lipid catabolic process] which results in increased abundance of Malondialdehyde], in Lung (PMID 32020686)
- Estradiol inhibits the reaction [[Paraquat affects lipid catabolic process] which results in increased abundance of Malondialdehyde], in Hippocampus, Neurons, Cells, Cultured (PMID 32738378)
- Estradiol inhibits the reaction [[Paraquat results in increased lipid catabolic process] which results in increased abundance of Malondialdehyde], in Hippocampus, Neurons, Cells, Cultured (PMID 31715309)
- EUK-134 inhibits the reaction [Paraquat promotes the reaction [Zinc Sulfate results in increased lipid catabolic process]], in Neutrophils (PMID 25724285)
- EUK-134 inhibits the reaction [Paraquat results in increased lipid catabolic process], in Neutrophils (PMID 25724285)
- EUK-134 inhibits the reaction [Zinc Sulfate promotes the reaction [Paraquat results in increased lipid catabolic process]], in Neutrophils (PMID 25724285)
- EUK-134 promotes the reaction [Acetylcysteine inhibits the reaction [Paraquat promotes the reaction [Zinc Sulfate results in increased lipid catabolic process]]], in Neutrophils (PMID 25724285)
- EUK-134 promotes the reaction [Acetylcysteine inhibits the reaction [Paraquat results in increased lipid catabolic process]], in Neutrophils (PMID 25724285)
- EUK-134 promotes the reaction [Acetylcysteine inhibits the reaction [Zinc Sulfate promotes the reaction [Paraquat results in increased lipid catabolic process]]], in Neutrophils (PMID 25724285)
- fasudil inhibits the reaction [[Paraquat affects lipid catabolic process] which results in increased abundance of Malondialdehyde], in Lung (PMID 30088170)
- M40401 inhibits the reaction [Paraquat results in increased lipid catabolic process], in Brain (PMID 22289031)
- MF63 compound inhibits the reaction [[Paraquat affects lipid catabolic process] which results in increased abundance of Malondialdehyde], in Hippocampus, Neurons, Cells, Cultured (PMID 32738378)
- N-(2-(2-methoxy-6H-dipyrido(2,3-a-3,2-e)pyrrolizin-11-yl)ethyl)-2-furamide inhibits the reaction [Paraquat results in increased lipid catabolic process], in Brain (PMID 22289031)
- NFE2L2 protein inhibits the reaction [[Mifepristone co-treated with Paraquat] results in increased lipid catabolic process], in Lung (PMID 24812154)
- Paraquat affects lipid catabolic process, in Lung (PMID 24523768, 25215149, 28696894)
- Paraquat affects lipid catabolic process, in Kidney (PMID 24523768)
- Paraquat affects lipid catabolic process, in Liver (PMID 24523768, 32064027)
- Paraquat affects lipid catabolic process, in Hippocampus, Neurons, Cells, Cultured (PMID 32738378)
- Paraquat affects lipid catabolic process, in Hippocampus (PMID 34048864)
- [Paraquat affects lipid catabolic process] which affects the abundance of Malondialdehyde, in Lung (PMID 25215149)
- [Paraquat affects lipid catabolic process] which results in increased abundance of Lipid Peroxides, in Lung (PMID 28696894)
- [Paraquat affects lipid catabolic process] which results in increased abundance of Malondialdehyde, in Lung (PMID 24523768, 30088170, 32020686)
- [Paraquat affects lipid catabolic process] which results in increased abundance of Malondialdehyde, in Kidney (PMID 24523768)
